Kinase or kinase group: Mnk1
Species: Mus musculus
Database: Phospho.ELM

Substrates and sites (2):
- Eif4e (eukaryotic translation initiation factor 4E): S209 SHADTATKSGSTTKNRFVV; PMID 9878069
- Pla2g4a (phospholipase A2, group IVA (cytosolic, calcium-dependent)): S726 EYRRQNPSRCSVSLSNVEARK; PMID 10978317
